Pathway: D-galactonate degradation
Organism: Escherichia coli O6:K15:H31 (strain 536 / UPEC)

Class: Carbohydrate acid metabolism

Sub-pathway: D-glyceraldehyde 3-phosphate and pyruvate from D-galactonate
Step 1 of 3: D-galactonate dehydratase, gene dgoD (ECP_3893), UniProt Q0TB15, EC 4.2.1.6
  D-galactonate = 2-dehydro-3-deoxy-D-galactonate + H2O [RHEA:18649]
  Cofactors: Mg(2+)
  Function: Catalyzes the dehydration of D-galactonate to 2-keto-3-deoxy-D-galactonate.
  Evidence for the pathway: by sequence model
